Organism: Pseudescherichia vulneris (Escherichia vulneris)

Member: Beta-carotene hydroxylase, gene crtZ, UniProt Q01332, EC 1.-.-.-
  Function: Catalyzes the hydroxylation reaction from beta-carotene to zeaxanthin.

Pathway: zeaxanthin biosynthesis (carotenoid biosynthesis) in Pseudescherichia vulneris (Escherichia vulneris).
